LDN Inhibition in TGFB Signaling Pathway adapted from KEGG 04350
Cytokine (IL16) and Tyrphostin Actions on Ovarian Primordial Follicle Development. Amanda Feeney, et al. Reproduction. ;148(3):321-331. PMC4110175, F5

LDN Inhibition in TGFB Signaling Pathway adapted from KEGG 04350. (www.genome.jp/kegg/pathway.html)

Automatic matches of the figure's words to Homo sapiens gene names (unchecked): BAMBI, SMAD5, SMAD1, IFNG, RBX1, CUL1, SKP1, TGFBR1
Automatic matches of the figure's words to Mus musculus gene names (unchecked): Bambi, Smad5, Smad1, Ifng, Smad7, Rbx1, Cul1, Skp1, Tgfbr1, Smad2, Smad3
